MED16 (mediator complex subunit 16)
Homo sapiens, CollecTRI2

Regulator class: transcription cofactor
Content: signed links from curated resources and from text mining of abstracts (ExTRI2); counts in brackets are statements of an increase or a decrease

Activated targets (1):
- SLC5A5 (solute carrier family 5 member 5): ExTRI2 (2 up, 0 down); PMID 32532820
